Pathway: UDP-N-acetyl-alpha-D-glucosamine biosynthesis
Organism: Helicobacter pylori (strain HPAG1)

Class: Nucleotide-sugar biosynthesis

Sub-pathway: N-acetyl-alpha-D-glucosamine 1-phosphate from alpha-D-glucosamine 6-phosphate (route II)
Step 2 of 2: Bifunctional protein GlmU, gene glmU (HPAG1_0667), UniProt Q1CTI8, EC 2.7.7.23, 2.3.1.157
  alpha-D-glucosamine 1-phosphate + acetyl-CoA = N-acetyl-alpha-D-glucosamine 1-phosphate + CoA + H(+) [RHEA:13725]
  N-acetyl-alpha-D-glucosamine 1-phosphate + UTP + H(+) = UDP-N-acetyl-alpha-D-glucosamine + diphosphate [RHEA:13509]
  Cofactors: Mg(2+)
  Location: Cytoplasm
  Evidence for the pathway: by sequence model

Sub-pathway: UDP-N-acetyl-alpha-D-glucosamine from N-acetyl-alpha-D-glucosamine 1-phosphate
Step 1 of 1: Bifunctional protein GlmU, gene glmU (HPAG1_0667), UniProt Q1CTI8, EC 2.7.7.23, 2.3.1.157
  alpha-D-glucosamine 1-phosphate + acetyl-CoA = N-acetyl-alpha-D-glucosamine 1-phosphate + CoA + H(+) [RHEA:13725]
  N-acetyl-alpha-D-glucosamine 1-phosphate + UTP + H(+) = UDP-N-acetyl-alpha-D-glucosamine + diphosphate [RHEA:13509]
  Cofactors: Mg(2+)
  Location: Cytoplasm
  Evidence for the pathway: by sequence model
